# Histidyl-tRNA synthetase (hisS, b2514, UniProt P60906); also called Histidine--tRNA ligase, HisRS

Organism: Escherichia coli K-12 MG1655
EC: 6.1.1.21
Location: Cytoplasm
General function: Involved in nucleotide binding
Specific function: ATP + L-histidine + tRNA(His) = AMP + diphosphate + L-histidyl-tRNA(His)

## Reactions
Adenosine triphosphate + L-Histidine + tRNA(His) <=> Adenosine monophosphate + L-Histidyl-tRNA(His) + Pyrophosphate
Adenosine triphosphate + L-Histidine + tRNA(His) <=> Adenosine monophosphate + Pyrophosphate + L-Histidyl-tRNA(His)
L-Histidine + Adenosine triphosphate + Hydrogen ion + tRNA(His) => Adenosine monophosphate + Pyrophosphate + L-histidyl-tRNA(His)
Adenosine triphosphate + L-Histidine + tRNA(His) => Adenosine monophosphate + Pyrophosphate + L-histidyl-tRNA(His)

## Metabolites
Adenosine monophosphate; Adenosine triphosphate; Hydrogen ion; L-Histidine; L-Histidyl-tRNA(His); Pyrophosphate

## Gene Ontology
Component: cell part; cytoplasm; intracellular part
Function: adenyl nucleotide binding; adenyl ribonucleotide binding; aminoacyl-tRNA ligase activity; ATP binding; binding; catalytic activity; histidine-tRNA ligase activity; ligase activity; ligase activity, forming aminoacyl-tRNA and related compounds; ligase activity, forming carbon-oxygen bonds; nucleoside binding; nucleotide binding; purine nucleoside binding
Process: biosynthetic process; cellular macromolecule biosynthetic process; cellular macromolecule metabolic process; histidyl-tRNA aminoacylation; macromolecule biosynthetic process; macromolecule metabolic process; metabolic process; ncRNA metabolic process; RNA metabolic process; translation; tRNA aminoacylation; tRNA aminoacylation for protein translation; tRNA metabolic process

## References
PMID 9207058, PMID 7556055, PMID 9278503, PMID 6290315, PMID 2991272, PMID 16738553, PMID 9205837